Differences in Muscle and Adipose Tissue Gene Expression and Cardio-Metabolic Risk Factors in the Members of Physical Activity Discordant Twin Pairs
Differences in Muscle and Adipose Tissue Gene Expression and Cardio-Metabolic Risk Factors in the Members of Physical Activity Discordant Twin Pairs. Tuija Leskinen, et al. PLoS One. 2010;5(9):e12609. PMC2940764, F2

Among the physically active members of twin pairs, as compared to their inactive co-twins, gene expression in the skeletal muscle was up-regulated for the central pathways of energy metabolism and supportive metabolic pathways related especially to the processes of oxidative energy production. In fat tissue the pathways were related e.g. to branched-chain amino acid degradation and PUFA synthesis. These metabolic changes were associated with decreased cardio-metabolic risk, including an increase in aerobic fitness. Centroids: OXPHOS, Oxidative phosphorylation; VLI deg, Valine, leucine and isoleucine degradation; CoQ, Ubiquinone biosynthesis; PRO met, Propanoate metabolism; FA metab, Fatty acid metabolism including mitochondrial β-oxidation and peroxisomal β-oxidation; BUT met, Butanoate metabolism; TRP met, Tryptophan metabolism; F-M met, Fructose and mannose metabolism; CAA deg, Chloroacrylic acid degradation; Urea cycle, Urea cycle and metabolism of amino groups; IL2RB, IL2RB pathway; PUFA syn, Polyunsaturated fatty acid biosynthesis; RECK, RECK pathway; PGA syn, Prostaglandin synthesis regulation; T Cytotox, T cytotoxic pathway.
